FANCE (Homo sapiens): relations recorded in PhosphoSitePlus

FANCE has its phosphorylation controlled by CHEK1 [PMID 17296736, 18995830].